branched chain amino acid transporter BrnQ (Branched-chain amino acid transport system 2 carrier protein, brnQ, UniProt P0AD99)

Organism: Escherichia coli K-12

Function:
Involved in branched-chain aliphatic amino acid transmembrane transporter activity. Component of the LIV-II transport system for branched- chain amino acids. This LIV-II transport system may be H(+)- coupled.

Transport:
L-Isoleucine: Periplasmic Space => Cytosol; Sodium: Periplasmic Space => Cytosol; transporter in Inner Membrane